One carbon pool by folate in Cricetulus griseus
Subsystem of iCHOv1_DG44, a genome-scale metabolic model of Cricetulus griseus. It holds 1 reaction.
The model file names no subsystems; reactions are grouped by the subsystem or pathway that their identifiers have in BiGG, VMH, KEGG or MetaCyc, so a group may be only a fragment of its pathway.

1. Dihydrofolate reductase (NAD+), EC 1.5.1.3
   7,8-Dihydrofolate + H+ + NADH -> NAD+ + 5,6,7,8-Tetrahydrofolate  (cytosol)